Smallbone2013 - Yeast metabolic model with modular rate law, merged with Pritchard 2002 (BioModels BIOMD0000000473): Alanine, aspartate and glutamate metabolism
Organism: Saccharomyces cerevisiae S288C
11 reactions.
The model assigns no subsystems; reactions are grouped by the KEGG pathway of their KEGG reaction, so a group may be only a fragment of its pathway.

1. carbamoyl-phosphate synthase (glutamine-hydrolysing)
   2 ATP + bicarbonate + L-glutamine <-> 2 ADP + carbamoyl phosphate + L-glutamate + phosphate  (cell)
   KEGG R00575

2. aspartate carbamoyltransferase
   carbamoyl phosphate + L-aspartate <-> N-carbamoyl-L-aspartate + phosphate  (cell)
   KEGG R01397

3. asparagine synthase (glutamine-hydrolysing)
   ATP + L-aspartate + L-glutamine <-> AMP + diphosphate + L-asparagine + L-glutamate  (cell)
   KEGG R00578

4. aspartate transaminase
   L-glutamate + oxaloacetate <-> 2-oxoglutarate + L-aspartate  (cell)
   KEGG R00355

5. L-alanine transaminase
   L-glutamate + pyruvate <-> 2-oxoglutarate + L-alanine  (cell)
   KEGG R00258

6. alanine glyoxylate aminotransferase
   glyoxylate + L-alanine <-> L-glycine + pyruvate  (cell)
   KEGG R00369

7. adenylosuccinate synthase
   GTP + IMP + L-aspartate <-> adenylo-succinate + GDP + phosphate  (cell)
   KEGG R01135

8. adenylosuccinate lyase
   adenylo-succinate <-> AMP + fumarate  (cell)
   KEGG R01083

9. argininosuccinate lyase
   (N(omega)-L-arginino)succinic acid <-> fumarate + L-arginine  (cell)
   KEGG R01086

10. argininosuccinate synthase
   ATP + L-aspartate + L-citrulline <-> (N(omega)-L-arginino)succinic acid + AMP + diphosphate  (cell)
   KEGG R01954

11. phosphoribosylpyrophosphate amidotransferase
   L-glutamine + PRPP <-> 5-phosphoribosylamine + diphosphate + L-glutamate  (cell)
   KEGG R01072